Caption: Potential therapeutic effects of polyphenols. Metal chelation occurs via coordination with oxophilic transition metals, such as Cu, Zn, and Fe, which are abundant in the CNS. Transition metals can induce ROS, which damage the genome. Therefore, polyphenols have DNA protection activity. Polyphenols modulate the AβPP pathway in two different ways. One pathway activates α-secretase by removing the pro-domain, which induces the non-amyloidogenic pathway. A second pathway favors neuroprotection, wherein polyphenols inhibit the β-site amyloid protein precursor cleaving enzyme 1 (BACE1), leading to decreased Aβ concentration. Polyphenols also promote Aβ clearance through non-covalent interactions with amino acid residues that disrupt Aβ structure stability, thus leading to fibril disaggregation. Polyphenols can also induce mitochondrial biogenesis by stimulating PGC-1α.
Paper: Polyphenols as Potential Metal Chelation Compounds Against Alzheimer’s Disease. Johant Lakey-Beitia, et al. J Alzheimers Dis. ;82(Suppl 1):S335-S357. PMC7809605, F1
Pathway figure: Polyphenols as Potential Metal Chelation Compounds Against Alzheimer’s Disease
